SynGO synapse annotation of Gng13
Organism: Mus musculus
Type: Gene Ontology causal activity model
Rationale: Figure 1a: experimental design; to determine the specificities of G-protein Gβγ subunits for the SNARE complex upon activation of α2a-Adrenergic Receptor (ADRA2A), authors used synaptosomes collected from the brains of wild-type, α2aAR KO, and FLAG-α2a-Adrenergic Receptor mice and co-IP of SNAP25 and Gβγ. Figure 3, 7: anti-SNAP25 pulldown yields Gγ13 (GNG13) and the relative amount thereof was affected by epinephrine stimulation to activate the α2a-Adrenergic Receptor.. Experimental description: result section: "To determine the specificities of Gβγ subunits for the SNARE complex upon activation of α2aAR, we used synaptosomes collected from the brains of wild-type (WT), α2aAR KO, and FLAG-α2aAR mice." M&M: "Epinephrine (catalog E4642), prazosin (catalog P7791), and propranolol (catalog P0884) were purchased from Sigma-Aldrich." "For immunoprecipitations, rabbit anti-SNAP25 (Sigma-Aldrich, S9684) and rabbit ChromePure IgG (Jackson Immunoresearch, 011-030-003) were used."
Gene products: Gng13

Annotated activities:
1. activity of Gng13 [cell fractionation, immunodetection assay, mass spectrometry, pharmacological assay: PMID 34932372]
   occurs in: synapse [PMID 34932372]